CYP2C19
Class: enzyme
Family: CYP2 family: drug metabolising subset
Genes: human CYP2C19

Ligands:
- UE2343 (inhibitor, inhibition; pIC50 5.8; human; PMID 28012176)
- compound 30 [PMID: 22239545] (inhibitor, inhibition; pKi 7.7; human; PMID 22239545)
- compound 51 [Crosignani et al., 2011] (inhibitor, inhibition; pIC50 7.3; human; PMID 24900284)